# gp130
Organism: Homo sapiens

Ligands in cell-cell communication lists:
1. ciliary neurotrophic factor (CNF): listed by Kirouac 2010